glycine biosynthesis

Organism: Arabidopsis thaliana
Source: AraCyc PMN 17

Identifier: GLYSYN2-PWY
Pathway class: Glycine Biosynthesis
Linked pathways: glyoxylate -> photorespiration I; L-threonine -> L-threonine biosynthesis; L-serine -> L-serine biosynthesis I
References: PMID 10806255, 17172352, 11309139, 12631323, 12529529

Summary:
In plants, glycine can be generated from at least three routes. One involves serine hydroxymethyltransferase. Serine hydroxymethyltransferase catalyzes a reversible reaction, the interconversion of serine and glycine. The reaction equilibrium slightly favors glycine production. In leaves, during photorespiration when the high concentration of glycine is produced, the reaction is driven towards serine biosynthesis. In roots and other non-photorespiratory tissues, the enzyme more likely contributes to glycine biosynthesis. The Arabidopsis genome has at least five predicted serine hydroxymethyltransferase genes. Two of them have mitochondrial targeting signals, and the other three don't have any organelle targeting signals and probably cytosolic[PMID 10806255]. However, their molecular functions and in vivo roles remain to be characterized. Another route of glycine biosynthesis is via threonine aldolase, which converts threonine to glycine and acetaldehyde. There are two genes in Arabidopsis encoding functional threonine aldolase. Knock-out mutants of THA1 have a 50-fold buildup of threonine and a 50% decrease of glycine content in seedlings. Knock-out mutants of THA2 is lethal. The THA2 mutant can be rescued by overproduction of threonine deaminase, another route of threonine degradation, indicating that over-accumulation of threonine rather than the decrease of glycine causes the lethal phenotype. It also indicates that glycine production via the threonine aldolase route is not essential in Arabidopsis[PMID 17172352]. Glycine can also be produced from glyoxylate by glyoxylate aminotransferase. There are at least two distinct types of glyoxylate aminotransferase activities in plants. One has primarily serine:glyoxylate aminotransferase activity, the other exhibits primarily glutamate:glyoxylate aminotransferase activity. In Arabidopsis, a single gene, AGT1, encodes the former enzyme, whereas two genes AOAT1 (GGAT1) and AOAT2 (GGAT2) are responsible for the later enzyme activity. Mutations of AGT1 or AOAT1 indicate that both genes are important for photorespiration in the peroxisome[PMID 11309139, 12631323].

Reactions in order:
1. L-glutamate + glyoxylate <=> 2-oxoglutarate + glycine (EC 2.6.1.4; GLYCINE-AMINOTRANSFERASE-RXN)
   enzyme: glycine transaminase, encoded by AOAT1 (AT1G23310); located in peroxisome; evidence: PMID 12631323, 12529529. Note: AOAT1 (GGAT1) is peroxisomal located. Knock-out plants have reduced activity of AOAT, GPAT (glutamate:pyruvate aminotransferase), AGAT (alanine:glyoxylate aminotransferase) and GGAT (glutamate:glyoxylate aminotransferase). The GGAT and AGAT activities were reduced most drastically. These indicate AOAT1 is primarily involved in photorespiration[PMID 12631323]. Similary, AOAT2 (GGAT2), which is predicted to be located in the peroxisome, is likely involved in photorespiration. In vitro assay of the recombinant proteins indicated that GGAT1 and GGAT2 have four aminotransferase activities, namely GGAT, AGAT, GPAT and AOAT. The two recombinant proteins exhibited very similar Km values towards amino acid substrates glutamate and alanine, as well as the oxoacid substrates glyoxylate, pyruvate and 2-oxoglutarate[PMID 12529529].
   enzyme: glyoxylate aminotransferase, encoded by AGT1 (AT2G13360.1). Note: In Arabidopsis, the donor for aminotransfer can either be a serine or a glutamate [PMID 11154287]. Serine:glyoxylate aminotransferase encoded by AGT1 is a homodimer. The purified recombinant protein has the highest activity with the serine:glyoxylate transamination. It also catalyzed alanine:glyoxylate transamination and serine:pyruvate transamination with much lower specific activity.
   enzyme: glycine transaminase, encoded by AOAT2 (AT1G70580); located in peroxisome; evidence: PMID 12529529. Note: In vitro assay of the recombinant proteins indicated that GGAT1 and GGAT2 have four aminotransferase activities, namely GGAT, AGAT, GPAT and AOAT. The two recombinant proteins exhibited very similar Km values towards amino acid substrates glutamate and alanine, as well as the oxoacid substrates glyoxylate, pyruvate and 2-oxoglutarate[PMID 12529529]. AOAT2 (GGAT2), which is predicted to be located in the peroxisome, is likely involved in photorespiration.
2. glyoxylate + L-serine <=> glycine + 3-hydroxypyruvate (EC 2.6.1.45; SERINE-GLYOXYLATE-AMINOTRANSFERASE-RXN)
   enzyme: serine:glyoxylate aminotransferase, encoded by AGT1 (AT2G13360.1). Note: In Arabidopsis, the donor for aminotransfer can either be a serine or a glutamate [PMID 11154287]. Serine:glyoxylate aminotransferase encoded by AGT1 is a homodimer. The purified recombinant protein has the highest activity with the serine:glyoxylate transamination. It also catalyzed alanine:glyoxylate transamination and serine:pyruvate transamination with much lower specific activity.
3. L-threonine <=> glycine + acetaldehyde (EC 4.1.2.48, 4.1.2.5; THREONINE-ALDOLASE-RXN)
   enzyme: threonine aldolase, encoded by THA1 (AT1G08630), THA2 (AT3G04520); evidence: PMID 17172352. Note: There are two genes in Arabidopsis encoding functional threonine aldolase, THA1 and THA2. The two genes have overlapping yet distinct expression patterns. THA1 is primarily expressed in seeds and seedlings, whereas THA2 is expressed in vascular tissues throughout the plant. Knock-out mutants of THA1 have a 50-fold buildup of threonine and a 50% decrease of glycine content in seedlings. Knock-out mutants of THA2 is lethal. The THA2 mutant can be rescued by overproduction of threonine deaminase, another route of threonine degradation, indicating that over-accumulation of threonine rather than the decrease of glycine causes the lethal phenotype. It also indicates that glycine production via the threonine aldolase route is not essential in Arabidopsis.
4. L-serine + a tetrahydrofolate <=> glycine + a 5,10-methylenetetrahydrofolate + H2O (EC 2.1.2.1; GLYOHMETRANS-RXN)
   enzyme: serine hydroxymethyltransferase, encoded by AT4G37930; evidence: PMID 16661733, 15659103, 2201683, 1536856, 8480361, 15888445. Note: A mutant of the serine hydroxymethyltransferase (originally called stm [PMID 16661733] and later renamed shmt1 [PMID 15659103] and shm1 [PMID 10806255]) has been reported in Arabidopsis [PMID 16661733] and later mapped to AT4G37930. Several potential homologs of this enzyme are reported for Arabidopsis (see Gene-Reaction schematic below). Serine hydroxymethyltransferase (SHMT) catalyzes the reversible conversion of 5,10-methylene-tetrahydrofolate and glycine to form serine and tetrahydrofolate. It was demonstrated that this enzyme possesses a second catalytic activity converting 5,10-methenyl-tetrahydrofolate to 5-formyl-tetrahydrofolate in the presence of glycine as shown for isolated SHMT from rabbit liver and E. coli [PMID 2201683] [PMID 1536856]. The SHMT prefers polyglutamylated substrates (Km = 40 uM) to monoglutamylated substrates (140 uM). This enzyme is thought to be the main catalyst for 5-formyl-tetrahydrofolate (5-CHO-THF) formation in plants as well but a spontaneous hydrolysis of 5,10-methenyl-tetrahydrofolate to 5-CHO-THF may also occur [PMID 11087421, 15888445]. The role of 5-CHO-THF in the C1-metabolism still remains to be solved. 5-CHO-THF is the most stable natural folate and the only one that does not serve as a cofactor in one-carbon metabolism. Instead, 5-CHO-THF is a potent inhibitor of SHMT and most other folatedependent enzymes in vitro and thought to be regulated by 5-formyltetrahydrofolate cycloligase during photorespiration [PMID 8480361] [PMID 15888445].
   enzyme: glycine hydroxymethyltransferase, encoded by AT4G13930, AT1G22020, AT1G36370, AT5G26780, AT4G13890, AT4G32520
   enzyme: serine hydroxymethyltransferase, gene not recorded; located in mitochondrion; evidence: PMID 2201683, 1536856, 11087421, 8480361, 15888445. Note: A mutant of the serine hydroxymethyltransferase has been reported in Arabidopsis and later mapped to AT4G37930, but several potential homologs of this enzyme are reported for Arabidopsis (see Gene-Reaction schematic below). Serine hydroxymethyltransferase (SHMT) catalyzes the reversible conversion of 5,10-methylene-tetrahydrofolate and glycine to form serine and tetrahydrofolate. It was demonstrated that this enzyme possesses a second catalytic activity converting 5,10-methenyl-tetrahydrofolate to 5-formyl-tetrahydrofolate in the presence of glycine as shown for isolated SHMT from rabbit liver and E. coli [PMID 2201683] [PMID 1536856]. The SHMT prefers polyglutamylated substrates (Km = 40 uM) to monoglutamylated substrates (140 uM). This enzyme is thought to be the main catalyst for 5-formyl-tetrahydrofolate (5-CHO-THF) formation in plants as well but a spontaneous hydrolysis of 5,10-methenyl-tetrahydrofolate to 5-CHO-THF may also occur [PMID 11087421]. The role of 5-CHO-THF in the C1-metabolism still remains to be solved. 5-CHO-THF is the most stable natural folate and the only one that does not serve as a cofactor in one-carbon metabolism. Instead, 5-CHO-THF is a potent inhibitor of SHMT and most other folatedependent enzymes in vitro and thought to be regulated by 5-formyltetrahydrofolate cycloligase during photorespiration [PMID 8480361] [PMID 15888445].

Genes (12): GGT1, AGT, AOAT2, THA1, THA2, SHM1, SHM4, SHM6, SHM7, SHM2, EDA36, SHM3
